Aldehyde dehydrogenase X, mitochondrial (Aldehyde dehydrogenase, Aldh, UniProt A9J7N9)

Organism: not recorded
EC: 1.2.1.3
Copies in the complex: 4

Reactions catalysed:
Acetaldehyde + NAD + Water => Acetic acid + NADH + Hydrogen Ion